ModelSEED biochemistry: EC 1.21.-

1 reactions.

Dehypoxanthine futalosine => 2 H+ + Cyclic de-hypoxanthine futalosine
  R08588, rxn15754; EC 1.21.-.-; KEGG R08588; MetaCyc RXN-10620; not balanced as written (CI:2)